Putative 2-oxo-4-hydroxy-4-carboxy-5-ureidoimidazoline decarboxylase (gene PRHOXNB, UniProt A6NGE7, HMDBP11998, locus 13q12.2); also called OHCU decarboxylase, Parahox neighbor

Organism: Homo sapiens
EC: 4.1.1.97
Specific function: Catalyzes the stereoselective decarboxylation of 2-oxo-4-hydroxy-4-carboxy-5-ureidoimidazoline (OHCU) to (S)-allantoin (Potential).
Domains: OHCU_decarbox (PF09349)

Pathways:
Purine metabolism (map00230); urate degradation

Associated metabolites:
2-Oxo-4-hydroxy-4-carboxy-5-ureidoimidazoline; Allantoin

Gene Ontology:
Biological process: purine nucleobase metabolic process; urate catabolic process; allantoin biosynthetic process
Cellular component: peroxisome
Molecular function: carboxy-lyase activity